Organism: Arabidopsis thaliana
Source: ATRM (Arabidopsis Transcriptional Regulatory Map)

Activated targets (2):
- ERD5 (AT3G30775), Methylenetetrahydrofolate reductase family protein: PMID 18088315
- ASN1 (AT3G47340), glutamine-dependent asparagine synthase 1: PMID 18088315, 19376782

Regulon: GBF6 regulon
Regulator gene: AT4G34590, G-box binding factor 6
